Reaction: Mn2+ <-> Mn2+ (SABIO-RK)

Arabidopsis thaliana: enzyme, NRAMP1 (Q9SAH8). Source: High-affinity manganese uptake by the metal transporter NRAMP1 is essential for Arabidopsis growth in low manganese conditions (PMID 20228245).
  Mn2+ => Mn2+; tissue root
Homo sapiens: enzyme, SLC39A8 (Q9C0K1). Source: Functional analysis of SLC39A8 mutations and their implications for manganese deficiency and mitochondrial disorders (PMID 29453449).
  Mn2+ => Mn2+; recombinant; 37 °C; concentration(Mn2+) 0 to 4e-06 M, Km(Mn2+) 1.44e-06 ± 3.9e-07 M